Left side:
- a 1D-myo-inositol-1-phospho-N-[(R)-2-hydroxy-very-long-chain fatty acyl]-(R)-4-hydroxysphingoid base [1D-myo-inositol-1-phospho-N-[(R)-2-hydroxy-very-long-chain fatty acyl]-(R)-4-hydroxysphingoid base(1−)]: CHEBI:155926; formula C12H21NO13PR2, charge -1; SMILES [1*][C@@H](O)[C@@H](O)[C@H](COP(=O)([O-])O[C@@H]1[C@H](O)[C@H](O)[C@@H](O)[C@H](O)[C@H]1O)NC(=O)[C@@H]([2*])O
- UDP-alpha-D-glucuronate [UDP-α-D-glucuronate(3−)]: CHEBI:58052; formula C15H19N2O18P2, charge -3; SMILES O=C([O-])[C@H]1O[C@H](OP(=O)([O-])OP(=O)([O-])OC[C@H]2O[C@@H](n3ccc(=O)[nH]c3=O)[C@H](O)[C@@H]2O)[C@H](O)[C@@H](O)[C@@H]1O
Right side:
- an alpha-D-glucuronosyl-(1<->6)-1D-myo-inositol-1-phospho-N-[(R)-2-hydroxy-very-long-chain fatty acyl]-(R)-4-hydroxysphingoid base [α-D-glucuronosyl-(1↔6)-1D-myo-inositol-1-phospho-N-[(R)-2-hydroxy-very-long-chain fatty acyl]-(R)-4-hydroxysphingoid base(2−)]: CHEBI:156567; formula C18H28NO19PR2, charge -2; SMILES *[C@@H](O)C(=O)N[C@@H](COP(=O)([O-])O[C@@H]1[C@H](O)[C@H](O)[C@@H](O)[C@H](O)[C@H]1O[C@H]1O[C@H](C(=O)[O-])[C@@H](O)[C@H](O)[C@H]1O)[C@H](O)[C@@H]([1*])O
- UDP [UDP(3−)]: CHEBI:58223; formula C9H11N2O12P2, charge -3; SMILES O=c1ccn([C@@H]2O[C@H](COP(=O)([O-])OP(=O)([O-])[O-])[C@@H](O)[C@H]2O)c(=O)[nH]1
- H(+) [hydron]: CHEBI:15378; formula H, charge 1; SMILES [H+]
Reaction SMILES (left to right): [1*][C@@H](O)[C@@H](O)[C@H](COP(=O)([O-])O[C@@H]1[C@H](O)[C@H](O)[C@@H](O)[C@H](O)[C@H]1O)NC(=O)[C@@H]([2*])O.O=C1C=CN([C@@H]2O[C@H](COP(=O)([O-])OP(=O)([O-])O[C@H]3O[C@H](C(=O)[O-])[C@@H](O)[C@H](O)[C@H]3O)[C@@H](O)[C@H]2O)C(=O)N1>>*[C@@H](O)C(=O)N[C@@H](COP(=O)([O-])O[C@@H]1[C@H](O)[C@H](O)[C@@H](O)[C@H](O)[C@H]1O[C@H]1O[C@H](C(=O)[O-])[C@@H](O)[C@H](O)[C@H]1O)[C@H](O)[C@@H]([1*])O.O=C1C=CN([C@@H]2O[C@H](COP(=O)([O-])OP(=O)([O-])[O-])[C@@H](O)[C@H]2O)C(=O)N1.[H+]
Status: approved, chemically balanced.

Enzymes curated in Swiss-Prot (1 proteins, 1 organisms):
- Arabidopsis thaliana (Mouse-ear cress): IPUT1, Inositol phosphorylceramide glucuronosyltransferase 1 (Q8GWB7; experimental; PMID:25122154, PMID:27643972)

Literature: PMID:25122154

These participants make up RHEA:65576: a 1D-myo-inositol-1-phospho-N-[(R)-2-hydroxy-very-long-chain fatty acyl]-(R)-4-hydroxysphingoid base + UDP-alpha-D-glucuronate = an alpha-D-glucuronosyl-(1<->6)-1D-myo-inositol-1-phospho-N-[(R)-2-hydroxy-very-long-chain fatty acyl]-(R)-4-hydroxysphingoid base + UDP + H(+)
Comment: The 2-hydroxy group on the very long-chain fatty acid (VLFA) is believed to be in (R) configuration but the compound has actually not been purified and characterized.
